Transcriptional Changes in Pulmonary Phagocyte Subsets Dictate the Outcome Following Interaction With The Fungal Pathogen Cryptococcus neoformans
Transcriptional Changes in Pulmonary Phagocyte Subsets Dictate the Outcome Following Interaction With The Fungal Pathogen Cryptococcus neoformans . Ashlee N. Hawkins, et al. Front Immunol. 2021;12:722500. PMC8505728, F7

C. neoformans leads to a highly differentiated network of associated metabolic pathways within permissive phagocytes and fungicidal (non-permissive) phagocytes. Using male and female BALB/c mice, phagocyte subsets were purified and incubated with C. neoformans strain H99 at 37°C, 5% CO2 for 2hrs at a ratio of 20:1. Following incubation, cells were collected and stored in TRIzol at -20°C until analysis. RNA purification and analysis was conducted by Novogene using SMARTer Stranded V2 library prep and samples were sequenced using the Illumina Platform. Differential expression analysis was compared between each macrophage and DC subset alone and when incubated with C. neoformans strain H99. Significant differences within gene expression were identified and grouped into predicted canonical (active) pathways using Ingenuity Pathway Analysis (IPA) software. (A) Associated pathways containing overlapping genes when comparing male CD11b+ DCs interacting with C. neoformans to CD11b+ DCs alone. (B) Associated pathways containing overlapping genes when comparing female Ly6c- monocyte-like macrophages interacting with C. neoformans to Ly6c- monocyte-like macrophages alone. Connecting lines indicate pathways with shared genes. Boxes shaded from dark red to light red indicates a difference p < 0.05 from greatest to least, respectively. Data were generated from 2 independent female and 2 independent male mouse experiments (n=2 male and female experiments).

Text mining of the figure suggests these Homo sapiens genes: AR, MIF, THOP1, DES, NES
